Pathway figure: Synthesis and In Silico Docking of New Pyrazolo[4,3-e]pyrido[1,2-a]pyrimidine-based Cytotoxic Agents
Paper: Synthesis and In Silico Docking of New Pyrazolo[4,3-e]pyrido[1,2-a]pyrimidine-based Cytotoxic Agents. Mabrouk Horchani, et al. Int J Mol Sci. 2021 Oct;22(19):10258. PMC8508785, S1

Caption: Synthetic pathway for the synthesis of pyrazolo-pyrido-pyrimidine derivatives 7a–l.
